Disease: Cavitary optic disc anomalies
KEGG disease H02270
Category: Congenital malformation

Congenital cavitary optic disc anomalies (CODA) include optic disc coloboma, morning glory disc anomaly, optic pit, and the papillorenal syndrome. Recently, a copy number variation upstream of matrix metalloproteinase 19 (MMP19) has been discovered in an autosomal dominant pedigree with CODA.

## Genes
  MMP19 (matrix metallopeptidase 19)

## Classification
  Human diseases in ICD-11 classification > 20 Developmental anomalies > Structural developmental anomalies primarily affecting one body system > Structural developmental anomalies of the eye, eyelid or lacrimal apparatus > LA13  Structural developmental anomalies of the posterior segment of eye

## Cross-references
  ICD-11: LA13.7Y
  MeSH: C566924
  OMIM: 611543

## References
  Chirco KR et al. MMP19 expression in the human optic nerve. Mol Vis 22:1429-1436 (2016)
  Hazlewood RJ et al. Heterozygous triplication of upstream regulatory sequences leads to dysregulation of matrix metalloproteinase 19 in patients with cavitary optic disc anomaly. Hum Mutat 36:369-78 (2015) doi:10.1002/humu.22754
  Golnik KC. Cavitary anomalies of the optic disc: neurologic significance. Curr Neurol Neurosci Rep 8:409-13 (2008) doi:10.1007/s11910-008-0063-5
